# Endoglin (gene ENG, UniProt Q63961, HMDBP14526); also called Cell surface MJ7/18 antigen

Organism: Mus musculus
Specific function: Vascular endothelium glycoprotein that plays an important role in the regulation of angiogenesis (PubMed:10625534). Required for normal structure and integrity of adult vasculature (By similarity). Regulates the migration of vascular endothelial cells (PubMed:17540773). Required for normal extraembryonic angiogenesis and for embryonic heart development (PubMed:10625534). May regulate endothelial cell shape changes in response to blood flow, which drive vascular remodeling and establishment of normal vascular morphology during angiogenesis (PubMed:28530658). May play a role in the binding of endothelial cells to integrins. Acts as TGF-beta coreceptor and is involved in the TGF-beta/BMP signaling cascade that ultimately leads to the activation of SMAD transcription factors (PubMed:23300529). Required for GDF2/BMP9 signaling through SMAD1 in endothelial cells and modulates TGFB1 signaling through SMAD3 (By similarity).
Domains: Zona_pellucida (PF00100)

## Associated metabolites
TGF-beta

## Gene Ontology
Biological process: negative regulation of cell migration; regulation of transcription, DNA-dependent; cell adhesion; response to hypoxia; negative regulation of nitric-oxide synthase activity; positive regulation of protein kinase B signaling cascade; positive regulation of gene expression; heart development; angiogenesis; negative regulation of transcription from RNA polymerase II promoter; positive regulation of angiogenesis; artery morphogenesis; positive regulation of transcription from RNA polymerase II promoter; transforming growth factor beta receptor signaling pathway; negative regulation of protein autophosphorylation; positive regulation of collagen biosynthetic process; positive regulation of protein phosphorylation; wound healing; cell migration; epithelial to mesenchymal transition; negative regulation of gene expression; smooth muscle tissue development; vasculogenesis; negative regulation of endothelial cell proliferation; heart looping; cell chemotaxis; vascular associated smooth muscle cell development; positive regulation of BMP signaling pathway; extracellular matrix disassembly; branching involved in blood vessel morphogenesis; positive regulation of pathway-restricted SMAD protein phosphorylation; epithelial to mesenchymal transition involved in endocardial cushion formation; cell motility; outflow tract septum morphogenesis; regulation of transforming growth factor beta receptor signaling pathway; detection of hypoxia; negative regulation of pathway-restricted SMAD protein phosphorylation; positive regulation of epithelial to mesenchymal transition involved in endocardial cushion formation; ventricular trabecula myocardium morphogenesis; endocardial cushion morphogenesis; atrial cardiac muscle tissue morphogenesis; atrioventricular canal morphogenesis; cardiac atrium morphogenesis; cardiac ventricle morphogenesis; cell migration involved in endocardial cushion formation; central nervous system vasculogenesis; dorsal aorta morphogenesis; extracellular matrix constituent secretion; positive regulation of systemic arterial blood pressure; positive regulation of vascular associated smooth muscle cell differentiation; venous blood vessel morphogenesis
Cellular component: integral to membrane; plasma membrane; extracellular space; cell surface; external side of plasma membrane; nuclear body; receptor complex; endothelial microparticle
Molecular function: protein homodimerization activity; identical protein binding; galactose binding; glycosaminoglycan binding; transforming growth factor beta binding; coreceptor activity; BMP binding; type I transforming growth factor beta receptor binding; type II transforming growth factor beta receptor binding; transforming growth factor beta-activated receptor activity

## References
PMID 15489334, PMID 21183079, PMID 19468303, PMID 21737454, PMID 23300529, PMID 17540773, PMID 8125301, PMID 8194490, PMID 10625534, PMID 28530658